ModelSEED model template for Gram-positive bacteria, version 7

A template lists the reactions a draft metabolic model receives: conditional reactions when a genome encodes the functional roles of a complex, universal and spontaneous reactions always, gap-filling reactions only when needed for growth.

6284 conditional, 2258 gapfilling, 11 universal, 31 spontaneous reactions.

GramNegativeBiomass: mass fractions protein 0.520917, rna 0.0580167, dna 0.0185166, lipid 0.0675167, cellwall 0.242517, cofactor 0.0925167; growth-associated ATP 40. Components: ATP -0.262 (rna); GTP -0.323 (rna); CTP -0.199 (rna); UTP -0.215 (rna); dATP -1 (dna); dGTP -1 (dna); dCTP -1 (dna); TTP -1 (dna); L-Glutamate 0.0637 (protein); Glycine 0.0999 (protein); L-Alanine 0.0653 (protein); L-Lysine 0.079 (protein); L-Aspartate 0.0362 (protein); L-Arginine 0.0472 (protein); L-Glutamine 0.0637 (protein); L-Serine 0.0529 (protein); L-Methionine 0.0277 (protein); L-Tryptophan 0.0133 (protein); L-Phenylalanine 0.043 (protein); L-Tyrosine 0.0271 (protein); L-Cysteine 0.0139 (protein); L-Leucine 0.0848 (protein); L-Histidine 0.02 (protein); L-Proline 0.0393 (protein); L-Asparagine 0.0362 (protein); L-Valine 0.0751 (protein); L-Threonine 0.0456 (protein); L-Isoleucine 0.066 (protein); ATP -1 (energy); Biomass 1 (other); CoA -1 (cofactor); ACP -1 (cofactor); NAD -1 (cofactor); NADP -1 (cofactor); K+ -1 (cofactor); Mg -1 (cofactor); Fe+3 -1 (cofactor); Ca2+ -1 (cofactor); Phosphate -1 (cofactor); Cl- -1 (cofactor); Co2+ -1 (cofactor); Cu2+ -1 (cofactor); FAD -1 (cofactor); Fe+2 -1 (cofactor); Mn2+ -1 (cofactor); Sulfate -1 (cofactor); Zn2+ -1 (cofactor); Pyridoxal phosphate -1 (cofactor); Riboflavin -1 (cofactor); S-Adenosyl-L-methionine -1 (cofactor); 10-Formyltetrahydrofolate -1 (cofactor); Tetrahydrofolate -1 (cofactor); 5-Methyltetrahydrofolate -1 (cofactor); GSH -1 (cofactor); Heme -1 (cofactor); Siroheme -1 (cofactor); Spermidine -1 (cofactor); Putrescine -1 (cofactor); TPP -1 (cofactor); Ubiquinone-8 -1 (cofactor); 2-Demethylmenaquinone 8 -1 (cofactor); Menaquinone 8 -1 (cofactor); Calomide -1 (cofactor); BIOT -1 (cofactor); FMN -1 (cofactor); UDP-N-acetylglucosamine -1 (cofactor); Stearoylcardiolipin (B. subtilis) -1 (lipid); Phosphatidylglycerol dioctadecanoyl -1 (lipid); phosphatidylethanolamine dioctadecanoyl -1 (lipid); Stearoyllipoteichoic acid (n=24), linked, unsubstituted -1 (cellwall); Stearoyllipoteichoic acid (n=24), linked, glucose substituted -1 (cellwall); Stearoyllipoteichoic acid (n=24), linked, N-acetyl-D-glucosamine -1 (cellwall); Stearoyllipoteichoic acid (n=24), linked, D-alanine substituted -1 (cellwall); glycerol teichoic acid (n=45), linked, unsubstituted -1 (cellwall); glycerol teichoic acid (n=45), linked, D-ala substituted -1 (cellwall); glycerol teichoic acid (n=45), linked, glucose substituted -1 (cellwall); tcam -1 (cellwall); Bactoprenyl diphosphate -1 (cellwall); Peptidoglycan polymer (n subunits) -1 (cellwall)

Reactions by pathway: Acridone alkaloid biosynthesis (3); Aflatoxin biosynthesis (2); Alanine, aspartate and glutamate metabolism (31); Amino Acids and Derivatives (36); Amino sugar and nucleotide sugar metabolism (89); Aminobenzoate degradation (69); Anthocyanin biosynthesis (43); Arachidonic acid metabolism (55); Arginine and proline metabolism (102); Ascorbate and aldarate metabolism (39); Atrazine degradation (21); Benzoate degradation (59); Benzoxazinoid biosynthesis (6); Betalain biosynthesis (5); Biosynthesis of 12-, 14- and 16-membered macrolides (44); Biosynthesis of ansamycins (7); Biosynthesis of siderophore group nonribosomal peptides (4); Biosynthesis of type II polyketide products (18); Biosynthesis of unsaturated fatty acids (32); Biosynthesis of vancomycin group antibiotics (9); Biotin metabolism (11); Bisphenol degradation (11); Brassinosteroid biosynthesis (13); Butanoate metabolism (36); C5-Branched dibasic acid metabolism (18); Caffeine metabolism (34); Caprolactam degradation (20); Carbohydrates (122); Carbon fixation in photosynthetic organisms (10); Carbon fixation pathways in prokaryotes (11); Carotenoid biosynthesis (52); Cell Wall and Capsule (54); Chloroalkane and chloroalkene degradation (16); Chlorocyclohexane and chlorobenzene degradation (60); Citrate cycle (TCA cycle) (7); Clavulanic acid biosynthesis (7); Clustering-based subsystems (62); Cofactors, Vitamins, Prosthetic Groups, Pigments (25); Cyanoamino acid metabolism (24); Cysteine and methionine metabolism (55); D-Alanine metabolism (3); D-Arginine and D-ornithine metabolism (8); D-Glutamine and D-glutamate metabolism (7); DDT degradation (12); Dioxin degradation (19); Diterpenoid biosynthesis (39); Dormancy and Sporulation (1); Drug metabolism - cytochrome P450 (39); Drug metabolism - other enzymes (34); Ether lipid metabolism (24); Ethylbenzene degradation (10); Experimental Subsystems (220); Fatty Acids, Lipids, and Isoprenoids (131); Fatty acid biosynthesis (50); Fatty acid degradation (30); Fatty acid elongation (11); Flavone and flavonol biosynthesis (39); Flavonoid biosynthesis (67); Fluorobenzoate degradation (30); Folate biosynthesis (27); Fructose and mannose metabolism (43); Furfural degradation (1); Galactose metabolism (46); Geraniol degradation (19); Glucosinolate biosynthesis (31); Glutathione metabolism (31); Glycerolipid metabolism (15); Glycerophospholipid metabolism (35); Glycine, serine and threonine metabolism (56); Glycolysis / Gluconeogenesis (20); Glycosphingolipid biosynthesis - ganglio series (6); Glyoxylate and dicarboxylate metabolism (65); Histidine metabolism (38); Indole alkaloid biosynthesis (36); Inositol phosphate metabolism (42); Insect hormone biosynthesis (12); Isoflavonoid biosynthesis (45); Isoquinoline alkaloid biosynthesis (61); Limonene and pinene degradation (22); Linoleic acid metabolism (11); Lipoic acid metabolism (4); Lipopolysaccharide biosynthesis (22); Lysine biosynthesis (29); Lysine degradation (51); Membrane Transport (45); Metabolism of Aromatic Compounds (2); Metabolism of xenobiotics by cytochrome P450 (61); Methane metabolism (67); Miscellaneous (1); Monoterpenoid biosynthesis (37); Motility and Chemotaxis (1); N-Glycan biosynthesis (3); Naphthalene degradation (42); Nicotinate and nicotinamide metabolism (58); Nitrogen Metabolism (11); Nitrogen metabolism (21); Nitrotoluene degradation (17); Novobiocin biosynthesis (11); Nucleosides and Nucleotides (9); One carbon pool by folate (21); Other (3); Other reactions (2841); Pantothenate and CoA biosynthesis (24); Penicillin and cephalosporin biosynthesis (16); Pentose and glucuronate interconversions (62); Pentose phosphate pathway (28); Peptidoglycan biosynthesis (12); Phenylalanine metabolism (58); Phenylalanine, tyrosine and tryptophan biosynthesis (40); Phenylpropanoid biosynthesis (50); Phosphonate and phosphinate metabolism (15); Phosphorus Metabolism (4); Polycyclic aromatic hydrocarbon degradation (46); Polyketide sugar unit biosynthesis (21); Porphyrin and chlorophyll metabolism (107); Primary bile acid biosynthesis (39); Propanoate metabolism (44); Protein Metabolism (1); Purine metabolism (138); Puromycin biosynthesis (7); Pyrimidine metabolism (110); Pyruvate metabolism (54); Regulation and Cell signaling (1); Respiration (16); Retinol metabolism (23); Riboflavin metabolism (21); Selenocompound metabolism (8); Sesquiterpenoid and triterpenoid biosynthesis (28); Sphingolipid metabolism (35); Starch and sucrose metabolism (36); Steroid biosynthesis (38); Steroid degradation (4); Steroid hormone biosynthesis (96); Stilbenoid, diarylheptanoid and gingerol biosynthesis (4); Streptomycin biosynthesis (18); Stress Response (55); Styrene degradation (13); Sulfur Metabolism (19); Sulfur metabolism (23); Taurine and hypotaurine metabolism (12); Terpenoid backbone biosynthesis (37); Tetracycline biosynthesis (3); Thiamine metabolism (21); Toluene degradation (29); Transport (605); Tropane, piperidine and pyridine alkaloid biosynthesis (26); Tryptophan metabolism (78); Tyrosine metabolism (89); Ubiquinone and other terpenoid-quinone biosynthesis (46); Valine, leucine and isoleucine biosynthesis (18); Valine, leucine and isoleucine degradation (34); Virulence (22); Vitamin B6 metabolism (36); Xylene degradation (34); Zeatin biosynthesis (23); alpha-Linolenic acid metabolism (26); beta-Alanine metabolism (16)